Propanoyl-CoA degradation in Roseobacter denitrificans (strain ATCC 33942 / OCh 114) (Erythrobacter sp. (strain OCh 114)) (Roseobacter denitrificans)

Class: Metabolic intermediate metabolism

Sub-pathway: succinyl-CoA from propanoyl-CoA
Step 1 of 3: Propionyl-CoA carboxylase beta chain, gene pccB (RD1_2028), UniProt Q168G2, EC 6.4.1.3
  propanoyl-CoA + hydrogencarbonate + ATP => (S)-methylmalonyl-CoA + ADP + phosphate + H(+) [RHEA:23720] PMID:20725044
  Evidence for the pathway: curator inference (PMID:20725044)
